Glycerin and potash solution (JP18)
KEGG drug D04809
Also called: Glycerin and potash solution (TN)

Properties:
Component: Potassium hydroxide, Glycerin

Efficacy:
Emollient

Classification:
Therapeutic category of drugs in Japan > 2  Agents affecting individual organs > 26  Epidermides > 266  Emollients > 2662  Alkaline agents
Classification of Japanese OTC drugs > Agents for integumentary system > 55 Chilblain and chap remedies
Risk category of Japanese OTC drugs > Third-class OTC drugs > Inorganic and organic chemicals > Glycerin and potash solution
Drugs listed in the Japanese Pharmacopoeia > Chemicals

Comment:
Therapeutic category: 2662
Product: D04809<JP>

Cross-references:
PubChem: 17398178
